EC 1.11.1.9: glutathione peroxidase (BRENDA) (part 7 of 8)
Reaction: 2 glutathione + H2O2 = glutathione disulfide + 2 H2O

Post-translational modification:
- glycoprotein; Brugia pahangi [Tang 1995]
- proteolytic modification (the protein has a functional signal peptide that targets the protein for secretion); Globodera rostochiensis [Jones 2004]

Variants:
- GPX1 modified with O-GlcNAc on its C-terminus, cell lysate of VSMCs treated with the O-GlcNAcase inhibitor PUGNAc; Rattus norvegicus [Yang 2010]
- conversion of the codons for four cysteine residues to the codons for serine residues and change of the codon for Sec40 to the codon for Cys. The recombinant seleno-hGPx2 mutant is obtained using a single protein production system in a cysteine auxotrophic strain, Sec is introduced into the protein via tRNACys misleading. The activity of this mutant is in the same order of magnitude as that of isoform hGPx4, but about one order of magnitude lower than that of hGPx1 and hGPx3. The mutant follows a typical ping-pong mechanism similar to native GPx; Homo sapiens [Guo 2015]
- expression of a recombinant human Gpx3 mutant with all Cys residues changed to Ser from a Cys auxotrophic strain of E. coli. Although lacking post-translational modification, the mutant still retains the ability to reduce H2O2 and 1-palmitoyl-2-(13-hydroperoxy-cis-9, trans-11-octadecadienoyl)-L-3-phosphatidylcholine. Contrary to wild-type, the mutant exists as a monomer in solution; Homo sapiens [Song 2014]
- full-length (1-201) and C-terminal deletion (1-100) versions of human GPX1 (Sec47Cys), full-length FLAG-GPX1 is modified with O-GlcNAc, while the truncated FLAG-GPX1 is not, despite the fact that truncated GPX1 is still able to bind OGT. O-GlcNAcylation occurs on the C-terminal half of GPX1; Homo sapiens [Yang 2010]
- the enzyme has potential therapeutic value as an antioxidant, but its pharmacological development is limited because the enzyme uses a selenocysteine as its catalytic group and it is difficult to generate selenium-containing proteins with traditional recombinant DNA technology. Rat theta-class glutathione transferase T2-2 (rGST T2-2) presents an ideal scaffold for the design of a novel glutathione peroxidase catalyst because it binds GSH and contains a serine close to substrate binding site, which can be chemically modified to bind selenium. The modified Se-rGST T2-2 efficiently catalyzes the reduction of hydrogen peroxide, and the glutathione peroxidase activity surpasses the activities of some natural glutathione peroxidases; Rattus norvegicus [Ren 2002]
- C2S/C78S/C115S/C156S/C202S (about 10fold increase in activity compared to wild-type. Mutant displays a typical ping-pong mechanism); Homo sapiens [Guo 2014]
- C74A (mutation results in a decline of specific activity); Drosophila melanogaster [Tosatto 2008]
- N136A (mutation results in a dramatic decline of specific activity); Drosophila melanogaster [Tosatto 2008]
- N136D (mutation results in not detectable specific activity); Drosophila melanogaster [Tosatto 2008]
- N136H (mutation results in a dramatic decline of specific activity); Drosophila melanogaster [Tosatto 2008]
- N40A (mutation results in a decline of specific activity); Drosophila melanogaster [Tosatto 2008]
- S14A (mutant shows reduced selenium content and strongly reduced glutathione peroxidase activity); Homo sapiens [Zheng 2008]
- S15A (mutant shows reduced selenium content and reduced glutathione peroxidase activity); Homo sapiens [Zheng 2008]
- U43C (inactive); Schistosoma mansoni [Dimastrogiovanni 2009]
- U43S (inactive); Schistosoma mansoni [Dimastrogiovanni 2009]

Subunits:
- * 53000 and x * 21000, SDS-PAGE; Camelus dromedarius [Chafik 2019]
- fibrillar aggregates show the same level of activity as native protein; Saccharomyces cerevisiae [Bai 2004]
- x * 20900, calculated from amino acid sequence; Procambarus clarkii [Xia 2013]
- x * 21350, calculated from amino acid sequence; Palaemon carinicauda [Duan 2013]
- x * 21700, calculated; Pseudoalteromonas sp. ANT506 [Wang 2017a]
- x * 23000, SDS-PAGE; Mesocricetus auratus [Chaudiere 1983]
- x * 23600, calculated from sequence; Scylla paramamosain [Cheng 2020]
- x * 26400, calculated from sequence; Unio tumidus [Doyen 2006]
- x * 44000, SDS-PAGE; Oncorhynchus mykiss [Bell 1982]
- dimer (2 * 35000, SDS-PAGE); Saccharomyces boulardii (nom. inval.) [Badr 2021]
- dimer (2 * 36000, isoform Gpx1); Hyalomma dromedarii [Ibrahim 2016]
- dimer (GPX5); Mus musculus, Homo sapiens, Rattus norvegicus, Bos taurus, Canis lupus familiaris [Drevet 2006]
- homodimer (GPx-8); Homo sapiens [Toppo 2008]
- homodimer (alpha2, 2 * 35000, SDS-PAGE); Lateolabrax japonicus [Nagai 2002]
- homotetramer; Mammalia, Homo sapiens [Wendel 1981, Flohe 1989, Toppo 2008]
- homotetramer (4 * 23000, SDS-PAGE); Piaractus mesopotamicus [Cunha Bastos 2007]
- homotetramer (alpha4, 4 * 16000, SDS-PAGE); Aloe vera [Sabeh 1994]
- homotetramer (alpha4, 4 * 17000-20000, SDS-PAGE, amino acid composition); Rattus norvegicus [Yoshida 1982, Nakamura 1974, Stults 1977, Chiu 1976]
- homotetramer (alpha4, 4 * 21900, nucleotide sequence, SDS-PAGE); Bos taurus [Wendel 1981, Gunzler 1984, Flohe 1971a]
- homotetramer (alpha4, 4 * 22000-23000, SDS-PAGE); Homo sapiens [Awasthi 1979, Chu 1993, Rey 1994]
- homotetramer (alpha4, 4 * 23100, SDS-PAGE); Oryctolagus cuniculus [Chiba 1999]
- homotetramer (alpha4, 4 * 29000, SDS-PAGE); Brugia pahangi [Tang 1995]
- monomer (1 * 19000, isozyme c-GPx4, SDS-PAGE); Mus musculus [Savaskan 2007a]
- monomer (1 * 19400, estimated from SDS-PAGE); Schistosoma mansoni [Dimastrogiovanni 2009]
- monomer (1 * 19500, SDS-PAGE); Gallus gallus [Miyazaki 1996]
- monomer (1 * 20000, SDS-PAGE); Sus scrofa [Jelezarsky 2008]
- monomer (1 * 24800, calculated, 1 * 25000, SDS-PAGE); Cryptosporidium parvum [Kang 2014]
- monomer (1 * 26000, SDS-PAGE, recombinant mutant with all Cys residues changed to Ser); Homo sapiens [Song 2014]
- monomer (1 * 34000, isozyme c-GPx4, SDS-PAGE); Mus musculus [Savaskan 2007a]
- monomer (1 * 59000, isoform Gpx2); Hyalomma dromedarii [Ibrahim 2016]
- monomer (GPX4); Mus musculus, Homo sapiens, Rattus norvegicus, Sus scrofa [Drevet 2006]
- monomer (Gpx3 is a monomer in solution at a concentration of about 2 mg/ml); Saccharomyces cerevisiae [Yang 2006a]
- tetramer (4 * 24000, SDS-PAGE); Thunnus maccoyii [Thompson 2006]
- tetramer (GPX1); Mus musculus, Homo sapiens, Rattus norvegicus, Bos taurus, Oryctolagus cuniculus [Drevet 2006]
- tetramer (GPX2); Mus musculus, Homo sapiens, Rattus norvegicus [Drevet 2006]
- tetramer (GPX3); Mus musculus, Homo sapiens, Rattus norvegicus, Bos taurus [Drevet 2006]

Molecular weight:
- 100000 Da (gel filtration); Oncorhynchus mykiss [Bell 1982]
- 16000 Da (alpha4, 4 * 16000, SDS-PAGE); Aloe vera [Sabeh 1994]
- 19000 Da (isozyme c-GPx4, SDS-PAGE); Mus musculus [Savaskan 2007a]
- 19400 Da (1 * 19400, estimated from SDS-PAGE); Schistosoma mansoni [Dimastrogiovanni 2009]
- 19500 Da (gel filtration); Gallus gallus [Miyazaki 1996]
- 20000 Da (SDS-PAGE); Homo sapiens, Sus scrofa [Ding 2007, Jelezarsky 2008]
- 20900 Da (x * 20900, calculated from amino acid sequence); Procambarus clarkii [Xia 2013]
- 21000 Da (gel filtration); Saccharomyces cerevisiae [Yang 2006a]
- 21350 Da (x * 21350, calculated from amino acid sequence); Palaemon carinicauda [Duan 2013]
- 21510 Da (MALDI-TOF mass spectrometry); Bos taurus [Ballihaut 2007]
- 21510 Da (electrospray ionization mass spectrometry); Bos taurus [Ballihaut 2007]
- 21800 Da (theoretical molecular mass of alkylated GPx); Bos taurus [Ballihaut 2007]
- 21900 Da (SDS-PAGE); Rattus norvegicus [Bartel 2007]
- 21900 Da (alpha4, 4 * 21900, nucleotide sequence, SDS-PAGE); Bos taurus [Wendel 1981, Gunzler 1984, Flohe 1971a]
- 22000 Da (SDS-PAGE); Bos taurus [Ballihaut 2007]
- 23000 Da (4 * 23000, SDS-PAGE); Piaractus mesopotamicus [Cunha Bastos 2007]
- 23000 Da (x * 23000, SDS-PAGE); Mesocricetus auratus [Chaudiere 1983]
- 23100 Da (alpha4, 4 * 23100, SDS-PAGE); Oryctolagus cuniculus [Chiba 1999]
- 24000 Da (4 * 24000, SDS-PAGE); Thunnus maccoyii [Thompson 2006]
- 24000 Da (SDS-PAGE, truncated and active form of snGPx produced by cleavage at the N-terminal end); Homo sapiens, Rattus norvegicus, Equus caballus [Bertelsmann 2007]
- 25000 Da (gel filtration); Cryptosporidium parvum [Kang 2014]
- 26400 Da (x * 26400, calculated from sequence); Unio tumidus [Doyen 2006]
- 29000 Da (alpha4, 4 * 29000, SDS-PAGE); Brugia pahangi [Tang 1995]
- 34000 Da (SDS-PAGE, inactive full-length enzyme); Homo sapiens, Rattus norvegicus, Equus caballus [Bertelsmann 2007]
- 34000 Da (isozyme n-GPx4, SDS-PAGE); Mus musculus [Savaskan 2007a]
- 35000 Da (alpha2, 2 * 35000, SDS-PAGE); Lateolabrax japonicus [Nagai 2002]
- 44000 Da (x * 44000, SDS-PAGE); Oncorhynchus mykiss [Bell 1982]
- 59000 Da (gel filtration, isoform Gpx2); Hyalomma dromedarii [Ibrahim 2016]
- 62000 Da (gel filtration); Aloe vera [Sabeh 1994]
- 69000 Da (gel filtration); Camelus dromedarius [Chafik 2019]
- 70000 Da (gel filtration); Lateolabrax japonicus [Nagai 2002]
- 72000 Da (gel filtration, isoform Gpx1); Hyalomma dromedarii [Ibrahim 2016]
- 75000-85500 Da (gel filtration); Rattus norvegicus, Bos taurus, Homo sapiens [Yoshida 1982, Wendel 1981, Awasthi 1979, Stults 1977, Chiu 1976]
- 75000-85500 Da (sedimentation and diffusion constants, partial specific volume, sedimentation equilibrium centrifugation); Rattus norvegicus [Nakamura 1974]
- 75000-85500 Da (sedimentation equilibrium centrifugation); Bos taurus [Flohe 1971a]
- 80000 Da (PAGE); Saccharomyces boulardii (nom. inval.) [Badr 2021]
- 80000 Da (gel filtration); Oryctolagus cuniculus [Chiba 1999]
- 85000 Da (gel filtration); Thunnus maccoyii [Thompson 2006]
- 88000 Da (Toyopearl HW-65 column chromatography); Rattus norvegicus [Shulgin 2008]
- 90000-100000 Da (gel filtration); Homo sapiens [Rey 1994]
- 92000 Da (SDS-PAGE); Piaractus mesopotamicus [Cunha Bastos 2007]

pH optimum:
- 7; Schistosoma mansoni [Mei 1996]
- 7.2; Camelus dromedarius [Chafik 2019]
- 7.4; Rattus norvegicus [Shulgin 2008]
- 7.6 (isoform Gpx1); Hyalomma dromedarii [Ibrahim 2016]
- 8; Mesocricetus auratus, Thunnus maccoyii [Chaudiere 1983, Thompson 2006]
- 8 (assay at); Mus musculus, Homo sapiens, Rattus norvegicus [Yang 2010]
- 8 (reaction with cumene hydroperoxide); Saccharomyces cerevisiae [Bai 2004]
- 8.2 (isoform Gpx2); Hyalomma dromedarii [Ibrahim 2016]
- 8.5; Rattus norvegicus, Homo sapiens [Yoshimura 1980, Rey 1994]
- 8.5 (wild-type); Homo sapiens [Guo 2014]
- 8.7; Mammalia [Flohe 1972]
- 8.8; Bos taurus [Wendel 1981]
- 8.8-9; Rattus norvegicus [Chiu 1976]
- 8.9 (mutant with all Cys residues changed to Ser); Homo sapiens [Song 2014]
- 9; Pseudoalteromonas sp. ANT506 [Wang 2017a]
- 9 (mutant C2S/C78S/C115S/C156S/C202S); Homo sapiens [Guo 2014]

pH range:
- 7 (less than 20% of maximal activity below); Rattus norvegicus [Chiu 1976]
- 7.2-7.6; Rattus norvegicus [Shulgin 2008]
- 7.4 (26% of maximum activity, mutant C2S/C78S/C115S/C156S/C202S); Homo sapiens [Guo 2014]
- 7.5-8.5; Mesocricetus auratus [Chaudiere 1983]
- 7.5-9 (pH 7.5: about 45% of maximal activity, pH 9.0: about 50% of maximal activity); Saccharomyces cerevisiae [Bai 2004]

Temperature optimum:
- 25 °C (assay at); Mus musculus, Homo sapiens, Rattus norvegicus [Yang 2010]
- 30 °C; Pseudoalteromonas sp. ANT506 [Wang 2017a]
- 32 °C; Rattus norvegicus [Shulgin 2008]
- 37 °C (mutant C2S/C78S/C115S/C156S/C202S); Homo sapiens [Guo 2014]
- 40 °C (reaction with cumene hydroperoxide); Saccharomyces cerevisiae [Bai 2004]
- 42 °C; Bos taurus, Rattus norvegicus [Wendel 1981, Yoshimura 1980]
- 45 °C (mutant with all Cys residues changed to Ser); Homo sapiens [Song 2014]
- 47 °C; Camelus dromedarius [Chafik 2019]

Temperature range:
- 45% of maximum activity; Pseudoalteromonas sp. ANT506 [Wang 2017a]
- 23-38 °C; Rattus norvegicus [Shulgin 2008]
- 25-45 °C (25°C: about 40% of maximal activity, 45°C: about 40% of maximal activity); Saccharomyces cerevisiae [Bai 2004]
- 50 °C (75% of maximum activity, mutant C2S/C78S/C115S/C156S/C202S); Homo sapiens [Guo 2014]
- 55 °C (almost completely inactive); Homo sapiens [Song 2014]

pI:
- 4.4 (calculated from amino acid sequence); Procambarus clarkii [Xia 2013]
- 5.3 (calculated from sequence); Scylla paramamosain [Cheng 2020]
- 7.6 (isoelectric focusing); Rattus norvegicus [Bartel 2007]
- 7.7 (calculated from amino acid sequence); Palaemon carinicauda [Duan 2013]

pH stability:
- unstable at low pH; Homo sapiens [Rey 1994]
- 2 (complete inactivation but reactivation by neutralization); Mammalia [Tappel 1984]
- 5 (extremely unstable below); Homo sapiens [Awasthi 1979]
- 6.8-8 (a decrease in pH to 6.8 or an increase to 8.0 drastically suppresses the enzyme activity, since at these pH values, glutathione peroxidase becomes unstable); Rattus norvegicus [Shulgin 2008]
- 7-10; Bos taurus [Wendel 1981]
- 7.4-8.9; Homo sapiens [Song 2014]
- 9.8 (93% loss of activity); Homo sapiens [Song 2014]

Thermal stability:
- 100 °C (complete inactivation); Mammalia [Tappel 1984]
- 25 °C (freezing the preparation with subsequent thawing with a gradual increase in temperature from 0°C to 25°C causes a 75% loss of the enzyme activity compared to the initial level); Rattus norvegicus [Shulgin 2008]
- 30-70 °C (glutathione peroxidase activity is retained after incubation at 30°C for 3.5 h and at 40°C for 1.5 h, an increase in the incubation temperature to 50°C and 70°C leads to inactivation of the enzyme within 1 h and 40 min, respectively); Rattus norvegicus [Shulgin 2008]
- 40 °C (half-life 40 min); Pseudoalteromonas sp. ANT506 [Wang 2017a]

Stability:
- dithiothreitol restores about 50% of the S-nitro-N-acetyl-DL-penicillamine inhibited enzyme; Bos taurus [Asahi 1995]
- selenoprotein P protects endothelial cells from oxidative damage by stimulation of glutathione peroxidase expression and activity; Homo sapiens [Steinbrenner 2006]
- stabilization by 2-mercaptoethanol; Homo sapiens [Awasthi 1979]
- stabilization by glutathione or dithiothreitol; Rattus norvegicus, Homo sapiens, Aloe vera [Nakamura 1974, Awasthi 1979, Sabeh 1994]
- stable to H2O2, linoleic hydroperoxide, peroxidizing linolate, methylethylketone peroxide; Mammalia [Tappel 1984]

Storage:
- -20°C, 10 mM phosphate buffer, pH 7.0, 1 mM EDTA, 0.1 M NaCl, 50% glycerol; Rattus norvegicus [Yoshida 1982]
- -30°C, GSH or DTT in the buffer, stable for several months; Aloe vera [Sabeh 1994]
- 0-4°C, 50 mM potassium phosphate buffer (pH 7.4), 24 h, no loss of activity; Rattus norvegicus [Shulgin 2008]
- 4°C, 1 month, less than 50% loss of activity; Rattus norvegicus [Chiu 1976]
- 4°C, 50 mM potassium phosphate buffer, pH 7.2, 10% ethanol; Ovis aries [Ganther 1984]
- 4°C, more than 4 months; Homo sapiens [Awasthi 1979]
- 4°C, precipitated in 2.5 M potassium phosphate; Bos taurus [Flohe 1971a]
- frozen, 1 mM dithiothreitol, 3 months stable, or 2 mM glutathione, 1 month, 15-22% loss of activity; Rattus norvegicus [Nakamura 1974]

Oxidation stability:
- autooxidation, reactivation by glutathione; Mammalia, Bos taurus [Wendel 1981]

Organic solvents:
- sequence of the highest initial rates in decreasing order of cosolvents is ethanol, DMSO, DMF, Ch3CN; synthetic construct [Jiao 2015]
- Glycerol (in the presence of glycerol, the enzyme activity decreases by 40% of the initial value if the enzyme is stored at 0-4°C for 24 h and by 90% if the enzyme is frozen); Rattus norvegicus [Shulgin 2008]

Crystal structure:
- computational kinetic modeling of selenol zwitterion anion as a glutathione peroxidase nanomimic. In the first step of the reaction, seleninic acid is produced through deprotonating of the selenol zwitterion anion in the presence of the hydrogen peroxide. Seleninic acid reacts with a thiol to form selenylsulfide in the second step. In the last step, selenylsulfide is reduced by the second thiol and regenerates selenolate anion through disulfide formation. The energy barrier of this reaction is 11.7 kcal per mol; synthetic construct [Kheirabadi 2016]
- crystal structure; Bos taurus [Ladenstein 1979, Epp 1983]
- hanging-drop vapour-diffusion method, 2.6 A resolution. The crystals are triclinic and belong to space group P1, with unit-cell parameters a = 38.187, b = 43.372, c = 56.870 A, alpha = 71.405, beta = 73.376, gamma = 89.633; Saccharomyces cerevisiae [Yang 2006a]
- molecular docking study of interactions between 15 selenenylsulfide compounds that mimic glutathione peroxidase and the active site of glutathione reductase by molecular docking. The reduction of selenenylsulfide by glutathione reductase is important in GPx-like activity determination of GPx mimics; synthetic construct [Yu 2021]
- molecular modeling of mutant with all Cys residues changed to Ser; Homo sapiens [Song 2014]
- molecular modeling of the structure of seleno-hGPx2; Homo sapiens [Guo 2015]
- sitting drop vapor diffusion method, using 0.2 M LiSO4,0.2 M sodium acetate, 24% (w/v) PEG 8000, pH 4.5 for mutant enzyme U43C and 0.2 M NaH2PO4, 0.1 M MES, 32% (w/v) PEG-MME 5000, pH 6.0 for mutant enzyme U43S; Schistosoma mansoni [Dimastrogiovanni 2009]

Cloning:
- expressed in Escherichia coli; Homo sapiens [Zheng 2008]
- expressed in Escherichia coli BL21(DE3) cells; Schistosoma mansoni [Dimastrogiovanni 2009]
- expressed in Escherichia coli JM109 cells; Drosophila melanogaster [Tosatto 2008]
- expressed in HEK-293T cells; Rattus norvegicus [Yang 2010]
- expressed in Mus musculus; Homo sapiens [Tsuru-Aoyagi 2009]
- expressed in PC-3 cells, LNCaP cells, and DU-145 cells; Homo sapiens [Yu 2007]
- expression constructs encoding full-length (1-201) and C-terminal deletion (1-100) versions of human GPX1 (Sec47Cys) for overexpression in HEK-293 cells; Homo sapiens [Yang 2010]
- expression in Escherichia coli; Trypanosoma cruzi, Haemophilus influenzae, Saccharomyces cerevisiae, Pseudoalteromonas sp. ANT506, Homo sapiens [Wilkinson 2002a, Pauwels 2003, Yang 2006a, Wang 2017a, Guo 2015, Guo 2014, Song 2014]
- expression in Escherichia coli BL21 (DE3); Oryza sativa [Wang 2017b]
- expression in fish cell line; Thunnus maccoyii [Bain 2012]
- expression in MCF-7c1 cells; Homo sapiens [Chu 1993]
- expression in Spodoptera frugiperda cells; Brugia pahangi [Tang 1995]
- human enzyme expressed in transgenic mice. Overexpression of glutathione peroxidase with two isoforms of superoxide dismutase protects mouse islets from oxidative injury and improves islet graft function; Homo sapiens [Mysore 2005]
- overexpression in bacteria; Schistosoma mansoni [Mei 1996]
- overexpression of Gpx4 in mice; Homo sapiens [Ran 2004]
- overexpression of TcGPXI in transfected parasites confers increased resistance to exogenous hydroperoxides; Trypanosoma cruzi [Wilkinson 2002b]
- Strep-tagged Gpx3 is expressed in Escherichia coli; Saccharomyces cerevisiae [Lee 2007]
- the human GPx-1 gen is expressed in transgenic mice; Homo sapiens [McLean 2005]
- the recombinant plasmid is introduced into Agrobacterium tumefaciens strain Ag11 amd transformation of Lycopersicon esculentum is performed; Mus musculus [Herbette 2005]

References:
[Tappel 1984] Tappel, A.L. Selenium-glutathione peroxidase: properties and synthesis (1984), Curr. Top. Cell. Regul., 24, 87-96.
[Ganther 1984] Ganther, H.E.; Kraus, R.J. Oxidation states of glutathione peroxidase (1984), Methods Enzymol., 107, 593-602.
[Chaudiere 1983] Chaudiere, J.; Tappel, A.L. Purification and characterization of selenium-glutathione peroxidase from hamster liver (1983), Arch. Biochem. Biophys., 226, 448-457.
[Bell 1982] Bell, J.G.; Cowey, C.B. Comparative studies on glutathionenperoxidase from the liver of rainbow trout (Salmo gairdnerii) (1982), Biochem. Soc. Trans., 10, 451.
[Yoshida 1982] Yoshida, M.; Iwami, K.; Yasumoto, K. Purification and immunochemical analysis of rat liver glutathione peroxidase (1982), Agric. Biol. Chem., 46, 41-46.
[Wendel 1981] Wendel, A. Glutathione peroxidase (1981), Methods Enzymol., 77, 325-333.
[Yoshimura 1980] Yoshimura, S.; Komatsu, N.; Watanabe, K. Purification and immunohistochemical localization of rat liver glutathione peroxidase (1980), Biochim. Biophys. Acta, 621, 130-137.
[Ladenstein 1979] Ladenstein, R.; Epp, O.; Bartels, K.; Jones, A.; Huber, R. Structure analysis and molecular model of the selenoenzyme glutathione peroxidase at 2.8 A resolution (1979), J. Mol. Biol., 134, 199-218.
[Nakamura 1974] Nakamura, W.; Hosoda, S.; Hayashi, K. Purification and properties of rat liver glutathione peroxidase (1974), Biochim. Biophys. Acta, 358, 251-261.
[Awasthi 1979] Awasthi, Y.C.; Dao, D.D.; Lal, A.K.; Srivastava, S.K. Purification and properties of glutathione peroxidase from human placenta (1979), Biochem. J., 177, 471-476.
[Stults 1977] Stults, F.H.; Forstrom, J.W.; Chiu, D.T.Y.; Tappel, A.L. Rat liver glutathione peroxidase: purification and study of multiple forms (1977), Arch. Biochem. Biophys., 183, 490-497.
[Chiu 1976] Chiu, D.T.Y.; Stults, F.H.; Tappel, A.L Purification and properties of rat lung soluble glutathione peroxidase (1976), Biochim. Biophys. Acta, 445, 558-566.
[Gunzler 1984] Gunzler, W.A.; Steffens, G.J.; Grossmann, A.; Kim, S.M.A.; อtting, F.; Wendel, A.; Flohe, L. The amino-acid sequence of bovine glutathione peroxidase (1984), Hoppe-Seyler's Z. Physiol. Chem., 365, 195-212.
[Epp 1983] Epp, O.; Ladenstein, R.; Wendel, A. The refined structure of the selenoenzyme glutathione peroxidase at 0.2-nm resolution (1983), Eur. J. Biochem., 133, 51-69.
[Flohe 1971a] Flohe, L.; Eisele, B.; Wendel, A. Glutathione peroxidase. I. Isolation and determinations of molecular weight (1971), Hoppe-Seyler's Z. Physiol. Chem., 352, 151-158.
[Flohe 1972] Flohe, L.; Loschen, G.; Gunzler, W.A.; Eichele, E. Glutathione peroxidase. V. The kinetic mechanism (1972), Hoppe-Seyler's Z. Physiol. Chem., 353, 987-999.
[Flohe 1989] Flohe, L. The selenoprotein glutathione peroxidase (1989), Coenzymes and cofactors, Glutathione, Chem. Biochem. Med. Aspects Pt. A (Dolphin D, Poulson R, Avromonic O, eds. ) John Wiley & Sons, New York, , 643-731.
[Tang 1995] Tang, L.; Gounaris, K.; Griffiths, C.; Selkirk, M.E. Heterologous expression and enzymic properties of a selenium-independent glutathione peroxidase from the parasitic nematode Brugia pahangi (1995), J. Biol. Chem., 270, 18313-18318.
[Asahi 1995] Asahi, M.; Fujii, J.; Suzuki, K.; Seo, H.G.; Kuzuya, T.; Hori, M.; Tada, M.; Fujii, S.; Taniguchi, N. Inactivation of glutathione peroxidase by nitric oxide. Implication for cytotoxicity (1995), J. Biol. Chem., 270, 21035-21039.
[Chu 1993] Chu, F.F.; Doroshow, J.H.; Esworthy, R.S. Expression, characterization, and tissue distribution of a new cellular selenium-dependent glutathione peroxidase, GSHPx-GI (1993), J. Biol. Chem., 268, 2571-2576.
[Wilkinson 2002a] Wilkinson, S.R.; Taylor, M.C.; Touitha, S.; Mauricio, I.L.; Meyer, D.J.; Kelly, J.M. TcGPXII, a glutathione-dependent Trypanosoma cruzi peroxidase with substrate specificity restricted to fatty acid and phospholipid hydroperoxides, is localized to the endoplasmic reticulum (2002), Biochem. J., 364, 787-794.
[Chiba 1999] Chiba, N.; Imai, H.; Narashima, K.; Arai, M.; Oshima, G.I.; Kunimoto, M.; Nakagawa, Y. Cellular glutathione peroxidase as a predominant scavenger of hydroperoxyeicosatetraenoic acids in rabbit alveolar macrophages (1999), Biol. Pharm. Bull., 22, 1047-1051.
[Mei 1996] Mei, H.; Thakur, A.; Schwartz, J.; Lo Verde, P.T. Expression and characterization of glutathione peroxidase activity in the human blood fluke Schistosoma mansoni (1996), Infect. Immun., 64, 4299-4306.
[Sabeh 1994] Sabeh, F.; Wright, T.; Norton, S.J. Purification and characterization of a glutathione peroxidase from the Aloe vera plant (1994), Enzyme Protein, 47, 92-98.
[Nagai 2002] Nagai, T.; Yukimoto, T.; Suzuki, N. Glutathione peroxidase from the liver of Japanese sea bass Lateolabrax japonicus (2002), Z. Naturforsch. C, 57, 172-176.
[Rey 1994] Rey, C.; Vericel, E.; Nemoz, G.; Chen, W.; Chapuy, P.; Lagarde, M. Purification and characterization of glutathione peroxidase from human blood platelets. Age-related changes in the enzyme (1994), Biochim. Biophys. Acta, 1226, 219-224.
[Miyazaki 1996] Miyazaki, S.; Motoi, Y. Purification and characterisation of chicken liver monomeric glutathione peroxidase (1996), Br. Poult. Sci., 37, 651-660.
[Ren 2002] Ren, X.; Jemth, P.; Board, P.G.; Luo, G.; Mannervik, B.; Liu, J.; Zhang, K.; Shen, J. A semisynthetic glutathione peroxidase with high catalytic efficiency. Selenoglutathione transferase (2002), Chem. Biol., 9, 789-794.
[Jones 2004] Jones, J.T.; Reavy, B.; Smant, G.; Prior, A.E. Glutathione peroxidases of the potato cyst nematode Globodera rostochiensis (2004), Gene, 324, 47-54.
[Wilkinson 2002b] Wilkinson, S.R.; Meyer, D.J.; Taylor, M.C.; Bromley, E.V.; Miles, M.A.; Kelly, J.M. The Trypanosoma cruzi enzyme TcGPXI is a glycosomal peroxidase and can be linked to trypanothione reduction by glutathione or tryparedoxin (2002), J. Biol. Chem., 277, 17062-17071.
[Pauwels 2003] Pauwels, F.; Vergauwen, B.; Vanrobaeys, F.; Devreese, B.; Van Beeumen, J.J. Purification and characterization of a chimeric enzyme from Haemophilus influenzae Rd that exhibits glutathione-dependent peroxidase activity (2003), J. Biol. Chem., 278, 16658-16666.
[Bai 2004] Bai, M.; Zhou, J.M.; Perrett, S. The yeast prion protein Ure2 shows glutathione peroxidase activity in both native and fibrillar forms (2004), J. Biol. Chem., 279, 50025-50030.
[Ran 2004] Ran, Q.; Liang, H.; Gu, M.; Qi, W.; Walter, C.A.; Roberts, L.J.2nd.; Herman, B.; Richardson, A.; Van Remmen, H. Transgenic mice overexpressing glutathione peroxidase 4 are protected against oxidative stress-induced apoptosis (2004), J. Biol. Chem., 279, 55137-55146.
[Yang 2006a] Yang, Z.; Zhou, C.Z. Purification, crystallization and preliminary X-ray analysis of glutathione peroxidase | from Saccharomyces cerevisiae (2006), Acta Crystallogr. Sect. F, 62, 593-596.
[Herbette 2005] Herbette, S.; Menn, A.L.; Rousselle, P.; Ameglio, T.; Faltin, Z.; Branlard, G.; Eshdat, Y.; Julien, J.L.; Drevet, J.R.; Roeckel-Drevet, P. Modification of photosynthetic regulation in tomato overexpressing glutathione peroxidase (2005), Biochim. Biophys. Acta, 1724, 108-118.
[Thompson 2006] Thompson, J.L.; Thomas, P.M.; Schuller, K.A. Purification and properties of a glutathione peroxidase from Southern bluefin tuna (Thunnus maccoyii) liver (2006), Comp. Biochem. Physiol. B, 144B, 86-93.
[Doyen 2006] Doyen, P.; Vasseur, P.; Rodius, F. Identification, sequencing and expression of selenium-dependent glutathione peroxidase transcript in the freshwater bivalve Unio tumidus exposed to Aroclor 1254 (2006), Comp. Biochem. Physiol. C, 144, 122-129.
[McLean 2005] McLean, C.W.; Mirochnitchenko, O.; Claus, C.P.; Noble-Haeusslein, L.J.; Ferriero, D.M. Overexpression of glutathione peroxidase protects immature murine neurons from oxidative stress (2005), Dev. Neurosci., 27, 169-175.
[Mysore 2005] Mysore, T.B.; Shinkel, T.A.; Collins, J.; Salvaris, E.J.; Fisicaro, N.; Murray-Segal, L.J.; Johnson, L.E.; Lepore, D.A.; Walters, S.N.; Stokes, R.; Chandra, A.P.; OConnell, P.J.; dApice, A.J.; Cowan, P.J. Overexpression of glutathione peroxidase with two isoforms of superoxide dismutase protects mouse islets from oxidative injury and improves islet graft function (2005), Diabetes, 54, 2109-2116.
[Steinbrenner 2006] Steinbrenner, H.; Bilgic, E.; Alili, L.; Sies, H.; Brenneisen, P. Selenoprotein P protects endothelial cells from oxidative damage by stimulation of glutathione peroxidase expression and activity (2006), Free Radic. Res., 40, 936-943.
[Drevet 2006] Drevet, J.R. The antioxidant glutathione peroxidase family and spermatozoa: a complex story (2006), Mol. Cell. Endocrinol., 250, 70-79.
[Ballihaut 2007] Ballihaut, G.; Mounicou, S.; Lobinski, R. Multitechnique mass-spectrometric approach for the detection of bovine glutathione peroxidase selenoprotein: focus on the selenopeptide (2007), Anal. Bioanal. Chem., 388, 585-591.
[Toppo 2008] Toppo, S.; Vanin, S.; Bosello, V.; Tosatto, S.C. Evolutionary and structural insights into the multifaceted glutathione peroxidase (Gpx) superfamily (2008), Antioxid. Redox Signal., 10, 1501-1514.
[Tosatto 2008] Tosatto, S.C.; Bosello, V.; Fogolari, F.; Mauri, P.; Roveri, A.; Toppo, S.; Flohe, L.; Ursini, F.; Maiorino, M. The catalytic site of glutathione peroxidases (2008), Antioxid. Redox Signal., 10, 1515-1526.
[Lee 2007] Lee, P.Y.; Kho, C.W.; Lee, d.o..H.; Kang, S.; Kang, S.; Lee, S.C.; Park, B.C.; Cho, S.; Bae, K.H.; Park, S.G. Glutathione peroxidase 3 of Saccharomyces cerevisiae suppresses non-enzymatic proteolysis of glutamine synthetase in an activity-independent manner (2007), Biochem. Biophys. Res. Commun., 362, 405-409.
[Bertelsmann 2007] Bertelsmann, H.; Kuehbacher, M.; Weseloh, G.; Kyriakopoulos, A.; Behne, D. Sperm nuclei glutathione peroxidases and their occurrence in animal species with cysteine-containing protamines (2007), Biochim. Biophys. Acta, 1770, 1459-1467.
[Cunha Bastos 2007] Cunha Bastos, V.L.; Salles, J.B.; Valente, R.H.; Leon, I.R.; Perales, J.; Dantas, R.F.; Albano, R.M.; Bastos, F.F.; Cunha Bastos, J. Cytosolic glutathione peroxidase from liver of pacu (Piaractus mesopotamicus), a hypoxia-tolerant fish of the Pantanal (2007), Biochimie, 89, 1332-1342.
[Savaskan 2007a] Savaskan, N.E.; Ufer, C.; Kuehn, H.; Borchert, A. Molecular biology of glutathione peroxidase 4: from genomic structure to developmental expression and neural function (2007), Biol. Chem., 388, 1007-1017.
[Bartel 2007] Bartel, J.; Bartz, T.; Wolf, C.; Charkiewicz, E.; Kuhbacher, M.; Pohl, T.; Kyriakopoulos, A. Activity of the glutathione peroxidase-2. Differences in the selenium-dependent expression between colon and small intestine (2007), Cancer Genomics Proteomics, 4, 369-372.
[Yu 2007] Yu, Y.P.; Yu, G.; Tseng, G.; Cieply, K.; Nelson, J.; Defrances, M.; Zarnegar, R.; Michalopoulos, G.; Luo, J.H. Glutathione peroxidase 3, deleted or methylated in prostate cancer, suppresses prostate cancer growth and metastasis (2007), Cancer Res., 67, 8043-8050.
[Zheng 2008] Zheng, K.; Board, P.G.; Fei, X.; Sun, Y.; Lv, S.; Yan, G.; Liu, J.; Shen, J.; Luo, G. A novel selenium-containing glutathione transferase zeta1-1, the activity of which surpasses the level of some native glutathione peroxidases (2008), Int. J. Biochem. Cell Biol., 40, 2090-2097.
[Ding 2007] Ding, W.Q.; Lind, S.E. Phospholipid hydroperoxide glutathione peroxidase plays a role in protecting cancer cells from docosahexaenoic acid-induced cytotoxicity (2007), Mol. Cancer Ther., 6, 1467-1474.
[Jelezarsky 2008] Jelezarsky, L.; Vaisberg, C.h.; Chaushev, T.; Sapundjiev, E. Localization and characterization of glutathione peroxidase (GPx) in boar accessory sex glands, seminal plasma, and spermatozoa and activity of GPx in boar semen (2008), Theriogenology, 69, 139-145.
[Tsuru-Aoyagi 2009] Tsuru-Aoyagi, K.; Potts, M.B.; Trivedi, A.; Pfankuch, T.; Raber, J.; Wendland, M.; Claus, C.P.; Koh, S.E.; Ferriero, D.; Noble-Haeusslein, L.J. Glutathione peroxidase activity modulates recovery in the injured immature brain (2009), Ann. Neurol., 65, 540-549.
[Shulgin 2008] Shulgin, K.; Popova, T.; Rakhmanova, T. Isolation and purification of glutathione peroxidase (2008), Appl. Biochem. Microbiol., 44, 247-250.
[Dimastrogiovanni 2009] Dimastrogiovanni, D.; Anselmi, M.; Miele, A.E.; Boumis, G.; Petersson, L.; Angelucci, F.; Nola, A.D.; Brunori, M.; Bellelli, A. Combining crystallography and molecular dynamics: The case of Schistosoma mansoni phospholipid glutathione peroxidase (2009), Proteins, 78, 259-270.
[Yang 2010] Yang, W.H.; Park, S.Y.; Ji, S.; Kang, J.G.; Kim, J.-E.; Song, H.; Mook-Jung, I.; Choe, K.-M.; Cho, J.W. O-GlcNAcylation regulates hyperglycemia-induced GPX1 activation (2010), Biochem. Biophys. Res. Commun., 391, 756-761.
[Bain 2012] Bain, P.A.; Schuller, K.A. A glutathione peroxidase 4 (GPx4) homologue from southern bluefin tuna is a secreted protein: first report of a secreted GPx4 isoform in vertebrates (2012), Comp. Biochem. Physiol. B, 161, 392-397.
[Xia 2013] Xia, X.F.; Zheng, J.J.; Shao, G.M.; Wang, J.L.; Liu, X.S.; Wang, Y.F. Cloning and functional analysis of glutathione peroxidase gene in red swamp crayfish Procambarus clarkii (2013), Fish Shellfish Immunol., 34, 1587-1595.
[Duan 2013] Duan, Y.; Liu, P.; Li, J.; Li, J.; Chen, P. Expression profiles of selenium dependent glutathione peroxidase and glutathione S-transferase from Exopalaemon carinicauda in response to Vibrio anguillarum and WSSV challenge (2013), Fish Shellfish Immunol., 35, 661-670.
[Jiao 2015] Jiao, S.; Yin, Y.; Zhang, R.; Zhong, S.; Wang, X.; Zhang, L.; Yang, L. Solvent-dependent catalytic behavior of telluride-containing guest artificial glutathione peroxidase using cumene hydroperoxide and 3-carboxyl-4-nitrobenzenethiol as substrates (2015), Asian J. Chem., 27, 2665-2668 .
[Wang 2017a] Wang, Y.; Han, H.; Cui, B.; Hou, Y.; Wang, Y.; Wang, Q. A glutathione peroxidase from Antarctic psychrotrophic bacterium Pseudoalteromonas sp. ANT506 cloning and heterologous expression of the gene and characterization of recombinant enzyme (2017), Bioengineered, 5, 1-8 .
[Guo 2015] Guo, X.; Song, J.; Guan, T.; Wang, S.; Wang, Y.; Meng, Y.; Guo, J.; Li, T.; Ma, C.; Wei, J. Characterization of recombinant human gastrointestinal glutathione peroxidase mutant produced in Escherichia coli (2015), Free Radic. Res., 49, 228-235 .
[Guo 2014] Guo, X.; Yu, Y.; Liu, X.; Zhang, Y.; Guan, T.; Xie, G.; Wei, J. Heterologous expression and characterization of human cellular glutathione peroxidase mutants (2014), IUBMB Life, 66, 212-219 .
[Kheirabadi 2016] Kheirabadi, R.; Izadyar, M.; Housiandokht, M.R. Computational kinetic modeling of the selenol catalytic activity as the glutathione peroxidase nanomimic (2016), J. Theor. Biol., 409, 108-114 .
[Kang 2014] Kang, J.M.; Ju, H.L.; Sohn, W.M.; Na, B.K. Characterization of biochemical properties of a selenium-independent glutathione peroxidase of Cryptosporidium parvum (2014), Parasitology, 141, 570-578 .
[Ibrahim 2016] Ibrahim, M.; Mohamed, M.; Ghazy, A.; El-Mogy, M.; Masoud, H. Purification and characterization of two glutathione peroxidases from embryo of the camel tick Hyalomma dromedarii (2016), Russ. J. Bioorg. Chem., 42, 272-281 .
[Song 2014] Song, J.; Yu, Y.; Xing, R.; Guo, X.; Liu, D.; Wei, J.; Song, H. Unglycosylated recombinant human glutathione peroxidase 3 mutant from Escherichia coli is active as a monomer (2014), Sci. Rep., 4, 6698 .
[Wang 2017b] Wang, X.; Fang, G.; Yang, J.; Li, Y. A thioredoxin-dependent glutathione peroxidase (OsGPX5) is required for rice normal development and salt stress tolerance (2017), Plant Mol. Biol. Rep., 35, 333-342 .
[Badr 2021] Badr, H.; El-Baz, A.; Mohamed, I.; Shetaia, Y.; El-Sayed, A.S.A.; Sorour, N. Bioprocess optimization of glutathione production by Saccharomyces boulardii biochemical characterization of glutathione peroxidase (2021), Arch. Microbiol., 203, 6183-6196 .
[Chafik 2019] Chafik, A.; Essamadi, A.; Celik, S.; Solak, K.; Mavi, A. Characterization of an interesting selenium-dependent glutathione peroxidase (Se-GPx) protecting cells against environmental stress The Camelus dromedarius erythrocytes Se-GPx (2019), Biocatal. Agricult. Biotechnol., 18, 101000 .
[Cheng 2020] Cheng, C.; Ma, H.; Deng, Y.; Feng, J.; Chen, X.; Guo, Z. Glutathione peroxidase 3 in the mud crab Scylla paramamosain Characterization and regulation under nitrite stress (2020), Comp. Biochem. Physiol. C Toxicol. Pharmacol., 229, 108673 .
[Yu 2021] Yu, S.C.; Kim, I.C.; Ri, K.J.; Ri, J.; Kuehn, H. New insight into the role of glutathione reductase in glutathione peroxidase-like activity determination by coupled reductase assay Molecular docking study (2021), J. Inorg. Biochem., 215, 111276 .